The GlgE pathway from trehalose to Alpha-glucan
Synthesis of a C-phosphonate mimic of maltose-1-phosphate and inhibition studies on Mycobacterium tuberculosis GlgE. Sri Kumar Veleti, et al. Bioorg Med Chem. ;22(4):1404-1411. PMC4023634, SF1

The GlgE pathway from trehalose to α-glucan
